MNXR176593: glycerol-3-phosphate 2-O-acyltransferase

Reaction: 2-Acyl-sn-glycerol-3-phosphates (MNXM478412) + CoA (MNXM727276) = ACYL-COA (MNXM491059) + sn-glycerol 3-phosphate (MNXM66)
Not balanced or not checked.
Compounds:
- 2-Acyl-sn-glycerol-3-phosphates (MNXM478412; seedM:cpd21855), C4H6O7P*, charge -2, SMILES [*]C(=O)O[C@H](CO)COP(=O)([O-])[O-]
- CoA (MNXM727276; chebi:57287), C21H32N7O16P3S, charge -4, SMILES CC(C)(COP(=O)([O-])OP(=O)([O-])OC[C@H]1O[C@@H](N2C=NC3=C2N=CN=C3N)[C@H](O)[C@@H]1OP(=O)([O-])[O-])[C@@H](O)C(=O)NCCC(=O)NCCS
- ACYL-COA (MNXM491059; seedM:cpd22234), C22H31N7O17P3S*, charge -4, SMILES [*]C(=O)SCCNC(=O)CCNC(=O)[C@H](O)C(C)(C)COP(=O)([O-])OP(=O)([O-])OC[C@H]1O[C@@H](N2C=NC3=C(N)N=CN=C32)[C@H](O)[C@@H]1OP(=O)([O-])[O-]
- sn-glycerol 3-phosphate (MNXM66; chebi:57597), C3H7O6P, charge -2, SMILES O=P([O-])([O-])OC[C@H](O)CO
EC numbers: 2.3.1.-

The same reaction in each source database:
- ModelSEED rxn23394 (glycerol-3-phosphate 2-O-acyltransferase; RXN-13112.c): Glycerol-3-phosphate + ACYL-COA = CoA + 2-Acyl-sn-glycerol-3-phosphates
